Candidate Homo sapiens genes, from OCR of the figure and alias matching: IRF1, CEBPB, YY1, TBK1, IRF3, NF2

Caption: Aberrant condensates in evading immune destruction. (a) KAT8‐IRF1 facilitates the acetylation of IRF1 at K78. This acetylation enhances IRF1 binding to the PD‐L1 promoter and further enriches the transcriptional machinery to promote PD‐L1 mRNA expression. Disruption of the KAT8‐IRF1 phase‐separated condensate with the competitive peptide 2142‐R8 inhibits PD‐L1 expression. (b) The transcription factor YY1 promotes condensates with p65, p300 and CEBPB. These condensates serve as structural regulators in enhancer–promoter loops that upregulate IL‐6 expression, which promotes M2 macrophage polarisation. (c) Upon DNA damage, the STING signalosome assembles and recruits TBK1 and IKKε, leading to their activation. These kinases subsequently phosphorylate and activate IRF3. Phosphorylated IRF3 undergoes dimerisation and functions as a transcription factor to induce type I interferon gene expression. Notably, mutated NF2 condenses with IRF3, which abrogates IRF3 activation phosphorylation and consequently suppresses the cGAS‐STING signalling pathway
Paper: Liquid–Liquid Phase Separation in Major Hallmarks of Cancer. Chen‐chen Xie, et al. Cell Prolif. 2026 Feb;59(2). PMC12877967, F3
Pathway figure: Aberrant condensates in evading immune destruction
